Ligand: zabedosertib
Type: synthetic organic

Targets:
- interleukin 1 receptor associated kinase 4 [IRAK4] (inhibitor, inhibition; pIC50 8.1; human; PMID 38228402)
- interleukin 1 receptor associated kinase 4 [IRAK4] (inhibitor, inhibition; pIC50 8.0; human)